Text mining of the figure suggests these Homo sapiens genes: RHO, CTNNB1, SMAD3, SAV1, MST1, LATS1, LATS2, TEAD4, NF2, RUNX3, MTOR
Text mining of the figure suggests these Mus musculus genes: Rho, Ctnnb1, Smad3, Sav1, Mst1, Lats1, Lats2, Tead4, Nf2, Runx3, Mtor

Caption: TEAD4 upstream signals (YAP-dependent). Once the Hippo pathway is inactivated, the nuclear translocation of YAP can be modulated by several signaling pathways, including HGF induced β-catenin pathway, TGFβ-induced SMAD pathway and Ephrin A2 induced Rho-dependent pathway. Several antiviral associated pathways also can modulate YAP nuclear translocation or its binding activity of TEAD4.
Paper: TEAD4 as an Oncogene and a Mitochondrial Modulator. Sheng-Chieh Hsu, et al. Front Cell Dev Biol. 2022;10:890419. PMC9117765, F2
Pathway figure: TEAD4 as an Oncogene and a Mitochondrial Modulator
